MNXR114578: paromamine:5-phospho-alpha-D-ribose-1-diphosphate phosphoribosyltransferase

Reaction: 5-phospho-alpha-D-ribose 1-diphosphate + paromamine = diphosphate + H(+) + 5''-Phosphoribosylparomamine
Mass and charge balanced.
Compounds:
- 5-phospho-alpha-D-ribose 1-diphosphate (MNXM1104453; chebi:58017), C5H8O14P3, charge -5, SMILES O=P([O-])([O-])OC[C@H]1O[C@H](OP(=O)([O-])OP(=O)([O-])[O-])[C@H](O)[C@@H]1O
- paromamine (MNXM12586; chebi:65015), C12H28N3O7, charge 3, SMILES [NH3+][C@H]1[C@@H](O[C@H]2[C@H](O)[C@@H](O)[C@H]([NH3+])C[C@@H]2[NH3+])O[C@H](CO)[C@@H](O)[C@@H]1O
- diphosphate (MNXM11; chebi:33019), HO7P2, charge -3, SMILES [H]OP(=O)([O-])OP(=O)([O-])[O-]
- H(+) (MNXM1; mnx:PROTON), H, charge 1, SMILES [H+]
- 5''-Phosphoribosylparomamine (MNXM97410; chebi:182964), C17H34N3O14P, charge 0, SMILES N[C@H]1[C@@H](O[C@H]2[C@H](O[C@@H]3O[C@H](COP(=O)(O)O)[C@@H](O)[C@H]3O)[C@@H](O)[C@H](N)C[C@@H]2N)O[C@H](CO)[C@@H](O)[C@@H]1O
EC numbers: 2.4.2; 2.4.2.-

The same reaction in each source database:
- KEGG R11280 (paromamine:5-phospho-alpha-D-ribose-1-diphosphate phosphoribosyltransferase): 5-Phospho-alpha-D-ribose 1-diphosphate + Paromamine <=> Diphosphate + 5''-Phosphoribosylparomamine
- MetaCyc RXN-13207: paromamine + 5-phospho-alpha-D-ribose 1-diphosphate => 5''-phosphoribosylparomamine + diphosphate
- ModelSEED rxn23466 (paromamine phosphoribosyltransferase; RXN-13207.c): PRPP + Paromamine = PPi + H+ + 5''-phosphoribosylparomamine
